ModelSEED biochemistry: EC 3.-.-

1 reactions.

3'-Keto-3'-deoxy-ATP => PPi + 3'-Keto-3'-deoxy-AMP
  R05669, rxn06949; EC 3.-.-.-; dG'0 -43.2 +/- 1.5 kcal/mol (dGPredictor); KEGG R05669; not balanced as written (MI:H:1/O:1|CI:-1)